Organism: Thermotoga maritima (strain ATCC 43589 / DSM 3109 / JCM 10099 / NBRC 100826 / MSB8)

Member: Apolipoprotein N-acyltransferase, gene lnt (TM_0573), UniProt Q9WZ43, EC 2.3.1.269
  N-terminal S-1,2-diacyl-sn-glyceryl-L-cysteinyl-[lipoprotein] + a glycerophospholipid = N-acyl-S-1,2-diacyl-sn-glyceryl-L-cysteinyl-[lipoprotein] + a 2-acyl-sn-glycero-3-phospholipid + H(+) [RHEA:48228]
  Location: Cell inner membrane; Multi-pass membrane protein
  Evidence for the pathway: by sequence model

Pathway: lipoprotein biosynthesis (N-acyl transfer) (protein modification) in Thermotoga maritima (strain ATCC 43589 / DSM 3109 / JCM 10099 / NBRC 100826 / MSB8).
